SynGO synapse annotation of Neto1
GO-CAM causal activity model. Organism: Mus musculus.
Rationale: Fig.2: "Neto1 and Neto2 promote GluK1 receptor synaptic targeting" - Supplement 1; "Neto1 and Neto2 regulation of GluK1 synaptic expression is independent of synaptic activity." - Supplement 2; "NMDAR EPSCs are increased in GluK1/Neto1 and GluK1/Neto2 expressing neurons" Fig.4: "Neto1 specifically targets GluK1 receptors to silent synapse." Fig.8: "Neto1 and Neto2 increase GluK1 receptor surface trafficking and biophysical properties." - "As it has been reported that Neto2 increases GluK1 surface expression (Copits et al., 2011), Neto proteins may simply increase the pool of surface receptors to such an extent that the receptors passively populate synapses..." - "We then examined the Neto mutants that greatly impaired synaptic responses and looked for the Neto mutants to modulate KAR surface expression. If there were an additional targeting role for Netos we would expect some of these mutants, which impaired GluK1-mediated synaptic responses, to generate extrasynaptic KAR currents similar in magnitude to that recorded when wild type Netos were expressed with GluK1. Indeed, both Neto1S3Y/A and Neto2S4T/A mutants generated currents in outside-out patches of similar size to those generated by wild type Neto1 and Neto2 (Figure 8A). These results provide strong evidence that there is, in fact, a role for these auxiliary proteins in targeting surface GluK1 receptors to synapses." - Supplement 1: "GluK1 receptor is localized at synapse.". Experimental description: - "The cDNAs of rat GluK1 (gift from Dr. Stephen F. Heinemann), mouse Neto1 (purchased from Open Biosystems) and rat Neto2 (gift from Dr. Susumu Tomita) as well as the Neto1 and Neto2 mutants were subcloned into pCAGGS vector for biolistic transfection." - "Organotypic hippocampal slice cultures were made as previously described (Schnell et al., 2002). Slices from P6-P8 rats ..."
Gene products: Neto1

Annotated activities:
1. activity of Neto1 [cell-based assay, confocal microscopy, over expression analysis, patch-clamp recording: PMID 26720915]
   part of: neurotransmitter receptor localization to postsynaptic specialization membrane (occurs in glutamatergic synapse (part of hippocampal formation)) [PMID 26720915]